Autophagy–animal pathway
Revealing the Immune Response of Sitona callosus Gyllenhal to Entomopathogenic Fungi Beauveria bassiana Infection Through Integrative Analyses of Transcriptomics and Metabolomics. Nan Li, et al. Insects. 2024 Dec;15(12). PMC11677578, F10

Autophagy–animal pathway. The purple ovals represent metabolites, and the yellow rectangles represent genes annotated in this pathway. The expression profiles adjacent to the genes and metabolites are heat maps generated using log2 fold change (log2FC) values. The original KEGG pathway can be found in the Supplementary Materials

Text mining of the figure suggests these Homo sapiens genes: INS, PTEN, TSC2, MTOR, TP53INP2, CTSD, CTSL, CTSB, MAX
